Pathway: lipoprotein biosynthesis (diacylglyceryl transfer)
Organism: Pseudomonas aeruginosa (strain LESB58)

Class: Protein modification

Member: Phosphatidylglycerol--prolipoprotein diacylglyceryl transferase, gene lgt (PLES_03381), UniProt B7V2Q4, EC 2.5.1.145
  L-cysteinyl-[prolipoprotein] + a 1,2-diacyl-sn-glycero-3-phospho-(1'-sn-glycerol) = an S-1,2-diacyl-sn-glyceryl-L-cysteinyl-[prolipoprotein] + sn-glycerol 1-phosphate + H(+) [RHEA:56712]
  Location: Cell inner membrane; Multi-pass membrane protein
  Evidence for the pathway: by sequence model
